MNXR155939: Demand for Menaquinone-11

Reaction: menaquinone-11 (MNXM19277) [side 1] = menaquinone-11 (MNXM19277) [side 2]
Mass and charge balanced. Transport between compartments.
Compounds:
- menaquinone-11 (MNXM19277; metacycM:CPD-9723), C66H96O2, charge 0, SMILES CC(C)=CCC/C(C)=C/CC/C(C)=C/CC/C(C)=C/CC/C(C)=C/CC/C(C)=C/CC/C(C)=C/CC/C(C)=C/CC/C(C)=C/CC/C(C)=C/CC/C(C)=C/CC1=C(C)C(=O)C2=C(C=CC=C2)C1=O

The same reaction in each source database:
- BiGG DM_mqn11_c (Demand for Menaquinone-11): Menaquinone-11 [model boundary] = Menaquinone-11 [cytosol]
- BiGG EX_mqn11_e (Exchange of Menaquinone 11): Menaquinone-11 [model boundary] = Menaquinone-11 [extracellular]
- BiGG MK11t (Menaquinone Secretion/ Uptake (Menaquinone 11)): Menaquinone-11 [extracellular] = Menaquinone-11 [cytosol]
- VMH MK11t: Menaquinone-11 [cytosol] => Menaquinone-11 [extracellular]
